AgaR - Streptococcaceae
Streptococcaceae, RegPrecise 3

Biological process: N-acetylgalactosamine utilization
Effector: N-acetylgalactosamine
Regulator family: GntR/Others
Regulator type: Transcription factor
Regulation mode: repressor
Genomes: Streptococcus pneumoniae TIGR4 (6 genes); Streptococcus uberis 0140J (6 genes); Streptococcus mitis B6 (6 genes); Streptococcus sanguinis SK36 (6 genes); Streptococcus suis 05ZYH33 (6 genes); Streptococcus gordonii str. Challis substr. CH1 (6 genes); Streptococcus dysgalactiae subsp. equisimilis GGS_124 (6 genes); Streptococcus equi subsp. zooepidemicus MGCS10565 (6 genes)
Most common sites: TTTGTTGTTATATTAATTAT, ATAATTAATATAACAACAAA, ATTTCTGTTATAATAGTTCT, AGAACTATTATAACAGAAAT, TTTGTTGATATATTAAATAT, ATATTTAATATATCAACAAA

Regulated gene orthologs, most conserved first:
- agaR (N-acetylgalactosamine utilization transcriptional regulator AgaR, GntR family): 8 of 8 genomes (SP_0058, SUB0041, smi_0078, SSA_0052, SSU05_0448, SGO_0042, SDEG_0678, Sez_0740)
- bgaC (Beta-galactosidase (EC 3.2.1.23)): 8 of 8 genomes (SP_0060, SUB0042, smi_0079, SSA_0053, SSU05_0449, SGO_0043, SDEG_0679, Sez_0741)
- gadV (Predicted galactosamine disaccharide-specific PTS system, IIB component (EC 2.7.1.69)): 8 of 8 genomes (SP_0061, SUB0043, smi_0080, SSA_0054, SSU05_0450, SGO_0044, SDEG_0680, Sez_0742)
- gadW (Predicted galactosamine disaccharide-specific PTS system, IIC component (EC 2.7.1.69)): 8 of 8 genomes (SP_0062, SUB0044, smi_0081, SSA_0055, SSU05_0451, SGO_0045, SDEG_0681, Sez_0743)
- gadE (Predicted galactosamine disaccharide-specific PTS system, IID component (EC 2.7.1.69)): 8 of 8 genomes (SP_0063, SUB0045, smi_0082, SSA_0056, SSU05_0452, SGO_0046, SDEG_0682, Sez_0744)
- gadF (Predicted galactosamine disaccharide-specific PTS system, IIA component (EC 2.7.1.69)): 8 of 8 genomes (SP_0064, SUB0046, smi_0083, SSA_0057, SSU05_0453, SGO_0047, SDEG_0683, Sez_0745)
